MNXR119735: RNA 2',3'-cyclic 3'-phosphodiesterase

Reaction: a 5' half-tRNA molecule with a 2' phosphate on its 3' end (MNXM148933) + H(+) (MNXM1) = an [RNA]-3'-ribonucleoside-2',3'-cyclophosphate (MNXM727720) + H2O (WATER)
Mass and charge balanced.
Compounds:
- a 5' half-tRNA molecule with a 2' phosphate on its 3' end (MNXM148933; metacycM:Pre-tRNA-5-prime-half-molecules-2P), C5H7O10P2*2, charge -3, SMILES [*]OP(=O)([O-])OC[C@H]1O[C@@H]([*])[C@H](OP(=O)([O-])[O-])[C@@H]1O
- H(+) (MNXM1; mnx:PROTON), H, charge 1, SMILES [H+]
- an [RNA]-3'-ribonucleoside-2',3'-cyclophosphate (MNXM727720; metacycM:Cyclic-Phosphate-Terminated-RNAs), C5H6O9P2*2, charge -2, SMILES [*]OP(=O)([O-])OC[C@H]1O[C@@H]([*])[C@@H]2OP(=O)([O-])O[C@@H]21
- H2O (WATER; mnx:WATER), H2O, charge 0, SMILES [H]O[H]
EC numbers: 3.1.4.58 (RNA 2',3'-cyclic 3'-phosphodiesterase)

The same reaction in each source database:
- MetaCyc RXN-15952: an [RNA]-3'-ribonucleoside-2',3'-cyclophosphate + H2O => an [RNA]-3'-ribunucleoside-2'-phosphate + H+
- MetaCyc RXN-17939: a 5'-half-tRNA molecule with a 2',3'-cyclic phosphate end + H2O => a 5' half-tRNA molecule with a 2' phosphate on its 3' end + H+
